ACADVL (Homo sapiens): relations recorded in PathBank
Pathway Commons derived these pairs by rule from the database's reactions. Any PMIDs belong to those reactions, and may not test the pair.

ACADVL catalyses a step that follows the step catalysed by MECR.
ACADVL catalyses a step that precedes the step catalysed by MECR.